Complex: Branched chain amino acid ABC transporter complex
Organism: Escherichia coli K-12
Complex Portal accession: CPX-4316
Also called: LIV-I system complex
Assembly: Heteropentamer

High-affinity branched-chain amino acid transport system, catalysing the uptake of the branched chain amino acids: L-leucine, L-isoleucine and L-valine. livJ also interacts weakly with threonine, serine, and alanine. Member of the ATP-binding cassette (ABC) superfamily of transporters, prokaryote-type (PK-type) subfamily.

Properties: ATP-binding cassette (ABC) transporters are integral membrane proteins that actively transport molecules across the lipid membrane against a concentration gradient, using the energy derived from the hydrolysis of ATP. ABC transporters are composed of two transmembrane domains (TMDs) which are the integral membrane proteins and two nucleotide binding domain (NBDs) proteins associated with the TMDs on one side of the membrane. The TMDs form the transport channel and consist of several membrane-spanning alpha-helices. The NBDs bind and hydrolyse ATP. ATP binding induces conformational changes in the NBDs, forcing them into closer contact and forming the characteristic nucleotide sandwich dimer. This then causes a conformational change in the TMDs which results in the opening of the transport channel. The PK-type ABC transporters are importers that require additional periplasmic binding proteins to recruit substrates from the extracellular space and deliver them to the core transporter. Typically each component in PK-type ABC transporters is a separate protein, arising from an individual gene in an operon coding for the complete transporter.

Gene Ontology: ATPase activity (GO:0016887); ATP binding (GO:0005524); branched-chain amino acid transmembrane transporter activity (GO:0015658); branched-chain amino acid transport (GO:0015803); ATP-binding cassette (ABC) transporter complex, substrate-binding subunit-containing (GO:0055052); membrane (GO:0016020)

Components:
- livG (High-affinity branched-chain amino acid transport ATP-binding protein LivG, UniProt P0A9S7), 1 copy
- livJ (Leu/Ile/Val-binding protein, UniProt P0AD96), 1 copy
- livH (High-affinity branched-chain amino acid transport system permease protein LivH, UniProt P0AEX7), 1 copy
- livM (High-affinity branched-chain amino acid transport system permease protein LivM, UniProt P22729), 1 copy
- livF (High-affinity branched-chain amino acid transport ATP-binding protein LivF, UniProt P22731), 1 copy

Ligands: L-valine (CHEBI:16414); L-isoleucine (CHEBI:17191); L-Leucine (CHEBI:15603)
EC: 3.6.3.
Evidence: biological system reconstruction evidence based on inference from background scientific knowledge used in manual assertion (ECO:0005547)
References: PMID 14702302, PMID 2195019, PMID 18634750